# LfaR regulon

Organism: Enterobacter sp. 638
Source: RegPrecise 3
Regulator type: Transcription factor
Regulation mode: repressor
Size: 3 genes in 2 operons
Method: comparative genomics reconstruction; positions are relative to the first gene's start codon

Regulated operons:
- lfaR. Site: ATGAAAATTTTTGCAT at -41 (score 5.6). Genes: lfaR (Ent638_1314): Transcriptional regulator for sugar utilization, LacI family.
- lfaT-aguA. Site: ATGCAAAAATTTTCAT at -265 (score 5.8). Genes: lfaT (Ent638_1313): Hexuronate-like transporter; aguA (Ent638_1312): Predicted Alpha-glucuronidase (EC 3.2.1.139), glycoside hydrolase family 31.

Biological process: Sugar utilization
Regulator family: LacI
Regulator locus tag: Ent638_1314
Regulog: LfaR - Enterobacteriales
